CoA-glutathione (cpd00682) in ModelSEED biochemistry

formula C31H46N10O22P3S2, charge -5, mass 1068.0; SMILES CC(C)(COP(=O)([O-])OP(=O)([O-])OC[C@H]1O[C@@H](n2cnc3c(N)ncnc32)[C@H](O)[C@@H]1OP(=O)([O-])[O-])[C@@H](O)C(=O)NCCC(=O)NCCSSC[C@H](NC(=O)CC[C@H]([NH3+])C(=O)[O-])C(=O)NCC(=O)[O-]; InChIKey JYKWMJBUIXNJOG-QEWSFFBISA-I

Synonyms: CoA-glutathione mixed disulfide; CoA-glutathione pentaanion; Coenzyme A-glutathione mixed disulfide; coenzyme A-glutathione mixed disulfide

KEGG C00920; MetaCyc CPD-322; ChEBI 60023

Formed in:
- CoA + Oxidized glutathione <=> GSH + CoA-glutathione (rxn00824, EC 1.8.4.3)
- NADP + CoA + GSH <=> NADPH + H+ + CoA-glutathione (rxn03980, EC 1.8.1.10)